MNXR156998: Exchange of 1-Heptadecanoylglycerophosphoethanolamine (C17:0 Pe)

Reaction: 1-Heptadecanoylglycerophosphoethanolamine (C17:0 Pe) [side 1] = 1-Heptadecanoylglycerophosphoethanolamine (C17:0 Pe) [side 2]
Mass and charge balanced. Transport between compartments.
Compounds:
- 1-Heptadecanoylglycerophosphoethanolamine (C17:0 Pe) (MNXM744824; biggM:pe17_hs), C22H46NO7P, charge 0, SMILES CCCCCCCCCCCCCCCCC(=O)OCC(O)COP(=O)(O)OCCN

The same reaction in each source database:
- BiGG EX_pe17_hs_e (Exchange of 1-Heptadecanoylglycerophosphoethanolamine (C17:0 Pe)): 1-Heptadecanoylglycerophosphoethanolamine (C17:0 Pe) [model boundary] = 1-Heptadecanoylglycerophosphoethanolamine (C17:0 Pe) [extracellular]
- BiGG PE17_HSt1e (Transport of 1-Heptadecanoylglycerophosphoethanolamine (C17:0 Pe), Vescicular): 1-Heptadecanoylglycerophosphoethanolamine (C17:0 Pe) [cytosol] = 1-Heptadecanoylglycerophosphoethanolamine (C17:0 Pe) [extracellular]
- VMH PE17_HSt1e: 1-Heptadecanoylglycerophosphoethanolamine (C17:0 Pe) [extracellular] => 1-Heptadecanoylglycerophosphoethanolamine (C17:0 Pe) [cytosol]
